N-((3-(aminomethyl)phenyl)methyl)ethanimidamide
Homo sapiens, Comparative Toxicogenomics Database, MeSH C496401

Interactions in context:
- N-((3-(aminomethyl)phenyl)methyl)ethanimidamide inhibits the reaction [manganese chloride promotes the reaction [BCL2 protein binds to BECN1 protein]] (PMID 28856835)
- N-((3-(aminomethyl)phenyl)methyl)ethanimidamide inhibits the reaction [manganese chloride results in increased expression of and results in decreased phosphorylation of BCL2 protein] (PMID 28856835)
- N-((3-(aminomethyl)phenyl)methyl)ethanimidamide inhibits the reaction [manganese chloride results in increased nitrosation of BCL2 protein] (PMID 28856835)
- N-((3-(aminomethyl)phenyl)methyl)ethanimidamide inhibits the reaction [manganese chloride results in increased activity of NOS2 protein] (PMID 28856835)
- [N-((3-(aminomethyl)phenyl)methyl)ethanimidamide co-treated with manganese chloride] results in decreased expression of SQSTM1 protein (PMID 28856835)

Effects on cell and tissue processes:
- N-((3-(aminomethyl)phenyl)methyl)ethanimidamide inhibits the reaction [manganese chloride results in increased apoptotic process], in Neurons, Cell Line, Tumor (PMID 28856835)
- N-((3-(aminomethyl)phenyl)methyl)ethanimidamide affects the reaction [manganese chloride affects autophagosome assembly], in Neurons, Cell Line, Tumor (PMID 28856835)
- N-((3-(aminomethyl)phenyl)methyl)ethanimidamide inhibits the reaction [manganese chloride results in increased nitric oxide biosynthetic process], in Neurons, Cell Line, Tumor (PMID 28856835)
